Organism: Vibrio cholerae serotype O1 (strain ATCC 39541 / Classical Ogawa 395 / O395)

Sub-pathway: protein N(6)-(lipoyl)lysine from octanoyl-[acyl-carrier-protein]
Step 1 of 2: Octanoyltransferase, gene lipB (VC0395_A0468), UniProt A5F2Y1, EC 2.3.1.181
  octanoyl-[ACP] + L-lysyl-[protein] = N(6)-octanoyl-L-lysyl-[protein] + holo-[ACP] + H(+) [RHEA:17665]
  Location: Cytoplasm
  Function: Catalyzes the transfer of endogenously produced octanoic acid from octanoyl-acyl-carrier-protein onto the lipoyl domains of lipoate-dependent enzymes. Lipoyl-ACP can also act as a substrate although octanoyl-ACP is likely to be the physiological substrate.
  Evidence for the pathway: by sequence model
Step 2 of 2: Lipoyl synthase, gene lipA (VC0395_A0467), UniProt A5F2Y0, EC 2.8.1.8
  [[Fe-S] cluster scaffold protein carrying a second [4Fe-4S](2+) cluster] + N(6)-octanoyl-L-lysyl-[protein] + 2 oxidized [2Fe-2S]-[ferredoxin] + 2 S-adenosyl-L-methionine + 4 H(+) = [[Fe-S] cluster scaffold protein] + N(6)-[(R)-dihydrolipoyl]-L-lysyl-[protein] + 4 Fe(3+) + 2 hydrogen sulfide + 2 5'-deoxyadenosine + 2 L-methionine + 2 reduced [2Fe-2S]-[ferredoxin] [RHEA:16585]
  Cofactors: [4Fe-4S] cluster
  Location: Cytoplasm
  Function: Catalyzes the radical-mediated insertion of two sulfur atoms into the C-6 and C-8 positions of the octanoyl moiety bound to the lipoyl domains of lipoate-dependent enzymes, thereby converting the octanoylated domains into lipoylated derivatives.
  Evidence for the pathway: by sequence model

Pathway: protein lipoylation via endogenous pathway (protein modification) in Vibrio cholerae serotype O1 (strain ATCC 39541 / Classical Ogawa 395 / O395).
